A KEGG ortholog group

The ortholog described above: coiled-coil domain-containing protein 66
KEGG ortholog K25397
Symbol: CCDC66

Genes in model organisms
- Homo sapiens (human): CCDC66
- Rattus norvegicus (rat): Ccdc66
